MNXR163837: [lipoyl-carrier protein E2]-L-lysine:octanoate ligase (AMP-forming)

Reaction: Lipoyl-carrier protein E2 (MNXM1089645) + ATP (MNXM3) + octanoate (MNXM750) = [Lipoyl-carrier protein E2]-N6-octanoyl-L-lysine (MNXM1089647) + diphosphate (MNXM11) + AMP (MNXM728294)
Not balanced or not checked.
EC numbers: 6.3.1.20 (lipoate--protein ligase)

The same reaction in each source database:
- KEGG R12429 ([lipoyl-carrier protein E2]-L-lysine:octanoate ligase (AMP-forming)): ATP + Octanoic acid + Lipoyl-carrier protein E2 <=> [Lipoyl-carrier protein E2]-N6-octanoyl-L-lysine + AMP + Diphosphate
